MNXR156787: Exchange of GluTrpAla

Reaction: Glu-Trp-Ala [side 1] = Glu-Trp-Ala [side 2]
Mass and charge balanced. Transport between compartments.
Compounds:
- Glu-Trp-Ala (MNXM744722; chebi:163291), C19H24N4O6, charge 0, SMILES C[C@H](NC(=O)[C@H](CC1=CNC2=C1C=CC=C2)NC(=O)[C@@H](N)CCC(=O)O)C(=O)O

The same reaction in each source database:
- BiGG EX_glutrpala_e (Exchange of GluTrpAla): Glutamyl-Tryptophanyl-Alanine [model boundary] = Glutamyl-Tryptophanyl-Alanine [extracellular]
